p27-cyclinD2-Cdk4 complex
Mammalia, CORUM

p27 inhibits kinase activity of cyclinD2-CDK4.

Functions: cell cycle arrest; nucleus
Purification: anti bait coimmunoprecipitation
Reference: PMID 9325318

Subunits (3):
- CDK4: Cyclin-dependent kinase 4
- CDKN1B: Cyclin-dependent kinase inhibitor 1B
- CCND2: G1/S-specific cyclin-D2
